BioModels MODEL1006230000: Smith2004_CVS_human

Publication: PMID 15036180

This a model from the article:
Minimal haemodynamic system model including ventricular interaction and valve dynamics.
Smith BW, Chase JG, Nokes RI, Shaw GM, Wake G. Med Eng Phys 2004 Mar;26(2):131-9 15036180 ,
Abstract:
Characterising circulatory dysfunction and choosing a suitable treatment is often difficult and time consuming, and can result in a deterioration in patient condition, or unsuitable therapy choices. A stable minimal model of the human cardiovascular system (CVS) is developed with the ultimate specific aim of assisting medical staff for rapid, on site modelling to assist in diagnosis and treatment. Models found in the literature simulate specific areas of the CVS with limited direct usefulness to medical staff. Others model the full CVS as a closed loop system, but they were found to be very complex, difficult to solve, or unstable. This paper develops a model that uses a minimal number of governing equations with the primary goal of accurately capturing trends in the CVS dynamics in a simple, easily solved, robust model. The model is shown to have long term stability and consistency with non-specific initial conditions as a result. An "open on pressure close on flow" valve law is created to capture the effects of inertia and the resulting dynamics of blood flow through the cardiac valves. An accurate, stable solution is performed using a method that varies the number of states in the model depending on the specific phase of the cardiac cycle, better matching the real physiological conditions. Examples of results include a 9% drop in cardiac output when increasing the thoracic pressure from -4 to 0 mmHg, and an increase in blood pressure from 120/80 to 165/130 mmHg when the systemic resistance is doubled. These results show that the model adequately provides appropriate magnitudes and trends that are in agreement with existing data for a variety of physiologically verified test cases simulating human CVS function.
This model was taken from the CellML repository and automatically converted to SBML.
The original model was: Smith BW, Chase JG, Nokes RI, Shaw GM, Wake G. (2004) - version=1.0
The original CellML model was created by:
Geoffrey Nunns
The University of Auckland


Rules and equations
- d(V_lv)/dt = {0 if Q_mt < 0 and Q_av < 0; -Q_av if Q_mt < 0; Q_mt if Q_av < 0; otherwise Q_mt - Q_av}
- d(V_rv)/dt = {0 if Q_tc < 0 and Q_pv < 0; -Q_pv if Q_tc < 0; Q_tc if Q_pv < 0; otherwise Q_tc - Q_pv}
- d(V_pa)/dt = {-Q_pul if Q_pv < 0; otherwise Q_pv - Q_pul}
- d(V_pu)/dt = {Q_pul if Q_mt < 0; otherwise Q_pul - Q_mt}
- d(V_ao)/dt = {-Q_sys if Q_av < 0; otherwise Q_av - Q_sys}
- d(V_vc)/dt = {Q_sys if Q_tc < 0; otherwise Q_sys - Q_tc}
- d(Q_mt)/dt = {0 if P_pu - P_lv < 0 and Q_mt < 0; otherwise (P_pu - P_lv - Q_mt * R_mt) / L_mt}
- d(Q_av)/dt = {0 if P_lv - P_ao < 0 and Q_av < 0; otherwise (P_lv - P_ao - Q_av * R_av) / L_av}
- d(Q_tc)/dt = {0 if P_vc - P_rv < 0 and Q_tc < 0; otherwise (P_vc - P_rv - Q_tc * R_tc) / L_tc}
- d(Q_pv)/dt = {0 if P_rv - P_pa < 0 and Q_pv < 0; otherwise (P_rv - P_pa - Q_pv * R_pv) / L_pv}
- tau = {time if time <= period; time - period if time <= period * 2; time - period * 2 if time <= period * 3; time - period * 3 if time <= period * 4; time - period * 4 if time <= period * 5; time - period * 5 if time <= period * 6; time - period * 6 if time <= period * 7; time - period * 7 if time <= period * 8; time - period * 8 if time <= period * 9; time - period * 9 if time <= period * 10; time - period * 10 if time <= period * 11; time - period * 11 if time <= period * 12; time - period * 12 if time <= period * 13}
- e_t = A * exp((-B) * (tau - C)^2)
- V_pcd = V_lv + V_rv
- P_pcd = P_0_pcd * (exp(lambda_pcd * (V_pcd - V_0_pcd)) - 1)
- P_peri = P_pcd + P_th
- V_lvf = V_lv - V_spt
- P_lvf = e_t * P_es_lvf + (1 - e_t) * P_ed_lvf
- P_lv = P_lvf + P_peri
- P_es_lvf = E_es_lvf * (V_lvf - V_d_lvf)
- P_ed_lvf = P_0_lvf * (exp(lambda_lvf * (V_lvf - V_0_lvf)) - 1)
- V_rvf = V_rv + V_spt
- P_rvf = e_t * P_es_rvf + (1 - e_t) * P_ed_rvf
- P_rv = P_rvf + P_peri
- P_es_rvf = E_es_rvf * (V_rvf - V_d_rvf)
- P_ed_rvf = P_0_rvf * (exp(lambda_rvf * (V_rvf - V_0_rvf)) - 1)
- P_pa = E_es_pa * (V_pa - V_d_pa) + P_th
- P_pu = E_es_pu * (V_pu - V_d_pu) + P_th
- P_ao = E_es_ao * (V_ao - V_d_ao)
- P_vc = E_es_vc * (V_vc - V_d_vc)
- Q_sys = (P_ao - P_vc) / R_sys
- Q_pul = (P_pa - P_pu) / R_pul

Parameters
R_mt = 0.0158; R_av = 0.018; R_tc = 0.0237; R_pv = 0.0055; R_pul = 0.1552; R_sys = 1.0889; L_tc = 8.0093e-05; L_pv = 0.00014868; L_mt = 7.6968e-05; L_av = 0.00012189; V_tot = 5.5; P_th = -4
A = 1; B = 80; C = 0.375; period = 0.75; P_0_pcd = 0.5003; V_0_pcd = 200; lambda_pcd = 0.03; V_lv = 94.6812; E_es_lvf = 2.8798; V_d_lvf = 0; P_0_lvf = 0.1203; lambda_lvf = 0.033
V_0_lvf = 0; V_rv = 90.7302; E_es_rvf = 0.585; V_d_rvf = 0; P_0_rvf = 0.2157; lambda_rvf = 0.023; V_0_rvf = 0; V_spt; E_es_spt = 48.754; V_d_spt = 2; P_0_spt = 1.1101; lambda_spt = 0.435
V_0_spt = 2; one = 1; E_es_pa = 0.369; V_pa = 43.0123; V_d_pa = 0; E_es_pu = 0.0073; V_pu = 808.458; V_d_pu = 0; E_es_ao = 0.6913; V_ao = 133.338; V_d_ao = 0; E_es_vc = 0.0059
V_vc = 329.78; V_d_vc = 0; Q_mt = 245.581; Q_av = 0; Q_tc = 190.066; Q_pv = 0